1,1'-Dihydroxy-1,1',2,2'-tetrahydrolycopene (cpd21134) in ModelSEED biochemistry

formula C40H60O2, charge 0, mass 572.0; SMILES CC(/C=C/C=C(C)/C=C/C=C(\C)CCCC(C)(C)O)=C\C=C\C=C(C)\C=C\C=C(C)\C=C\C=C(/C)CCCC(C)(C)O; InChIKey FOHPEEJTFCJHNI-FIKDCGPASA-N

Synonyms: 1,1',2.2'-tetrahydro-psi,psi-caroten-1,1'-diol; 1,1'-Dihydroxylycopene; 1,1'-dihydroxylycopene

KEGG C19894; MetaCyc CPD-13714; ChEBI 63065

Consumed in:
- 1,1'-Dihydroxy-1,1',2,2'-tetrahydrolycopene <=> H2O + Rhodopin (rxn16632, EC 4.2.1.131)
- 1,1'-Dihydroxy-1,1',2,2'-tetrahydrolycopene + Sulfur-Acceptors <=> 2 H+ + Donor-H2 + 1,1'-dihydroxy-3,4-didehydro-1,2-dihydrolycopene (rxn54663)